# JMJD6 (jumonji domain containing 6, arginine demethylase and lysine hydroxylase)

Organism: Homo sapiens
Source: CollecTRI2
Regulator class: candidate transcription cofactor
Content: signed links from curated resources and from text mining of abstracts (ExTRI2); counts in brackets are statements of an increase or a decrease

Activated targets (30):
- AIRE (autoimmune regulator): ExTRI2 (4 up, 0 down); PMID 26531897, 28546003
- ALDH1A1 (aldehyde dehydrogenase 1 family member A1): ExTRI2; PMID 26645717
- AMOT (angiomotin): ExTRI2; PMID 30996134
- ANXA1 (annexin A1): ExTRI2; PMID 36867680
- AR (androgen receptor): ExTRI2 (3 up, 0 down); PMID 33822745, 33430885
- BCL2 (BCL2 apoptosis regulator): ExTRI2; PMID 35036054
- BRD4 (bromodomain containing 4): ExTRI2, GOA (2 up, 0 down); PMID 21555454, 35930668
- CCND1 (cyclin D1): ExTRI2, GOA (2 up, 0 down); PMID 21555454, 35969736
- CEBPA (CCAAT enhancer binding protein alpha): ExTRI2; PMID 26117538
- CEBPB (CCAAT enhancer binding protein beta): ExTRI2; PMID 26117538
- CEBPD (CCAAT enhancer binding protein delta): ExTRI2 (2 up, 0 down); PMID 26117538
- CTNNB1 (catenin beta 1): ExTRI2; PMID 33634984
- DCPS (decapping enzyme, scavenger): GOA; PMID 21555454
- DGAT1 (diacylglycerol O-acyltransferase 1): ExTRI2 (2 up, 0 down); PMID 35764091
- E2F2 (E2F transcription factor 2): ExTRI2; PMID 31346162
- G3BP1 (G3BP stress granule assembly factor 1): ExTRI2; PMID 28972166
- HOTAIR (HOX transcript antisense RNA): ExTRI2 (6 up, 0 down); PMID 29229759, 37880710
- IL4 (interleukin 4): ExTRI2 (3 up, 0 down); PMID 26645717, 37070787
- MAPK1 (mitogen-activated protein kinase 1): ExTRI2; PMID 37880710
- MYC (MYC proto-oncogene, bHLH transcription factor): ExTRI2 (2 up, 0 down); PMID 31346162, 35969736
- MYCN (MYCN proto-oncogene, bHLH transcription factor): ExTRI2; PMID 31346162
- PIM2 (Pim-2 proto-oncogene, serine/threonine kinase): GOA; PMID 21555454
- SCARB1 (scavenger receptor class B member 1): ExTRI2; PMID 15072554
- SRC (SRC proto-oncogene, non-receptor tyrosine kinase): ExTRI2; PMID 33634984
- SYT1 (synaptotagmin 1): ExTRI2; PMID 29620141
- TCHP (trichoplein keratin filament binding): ExTRI2; PMID 26037477
- TGFB1 (transforming growth factor beta 1): ExTRI2; PMID 16141544
- TIMD4 (T cell immunoglobulin and mucin domain containing 4): ExTRI2; PMID 32251403
- U2AF2 (U2 small nuclear RNA auxiliary factor 2): ExTRI2; PMID 34361805, 23303181
- VHL (von Hippel-Lindau tumor suppressor): ExTRI2 (3 up, 1 down); PMID 29373688, 26037477

Repressed targets (25):
- H2AX (H2A.X variant histone): ExTRI2; PMID 31736361
- CD274 (CD274 molecule): ExTRI2; PMID 35911665
- WNT3A (Wnt family member 3A): ExTRI2; PMID 31113913
- USF1 (upstream transcription factor 1): ExTRI2; PMID 26034040
- BAX (BCL2 associated X, apoptosis regulator): ExTRI2; PMID 35036054
- TP53 (tumor protein p53): ExTRI2 (1 up, 5 down); PMID 24667498, 33560400, 36116323, 34361805, 31147442, 31637004
- FN1 (fibronectin 1): ExTRI2; PMID 34055782, 36683415
- HNF4A (hepatocyte nuclear factor 4 alpha): ExTRI2 (0 up, 3 down); PMID 29023917
- CASP3 (caspase 3): ExTRI2; PMID 30131674
- EREG (epiregulin): ExTRI2; PMID 36419768
- CDKN2A (cyclin dependent kinase inhibitor 2A): ExTRI2; PMID 27081402
- TNF (tumor necrosis factor): ExTRI2; PMID 29620141
- PDE1C (phosphodiesterase 1C): ExTRI2; PMID 30092848
- ALPL (alkaline phosphatase, biomineralization associated): ExTRI2; PMID 26034040
- IL1B (interleukin 1 beta): ExTRI2; PMID 29620141
- SPP1 (secreted phosphoprotein 1): ExTRI2; PMID 26034040
- BBC3 (BCL2 binding component 3): ExTRI2; PMID 36116323
- CDKN1A (cyclin dependent kinase inhibitor 1A): ExTRI2; PMID 36116323
- CDKN3 (cyclin dependent kinase inhibitor 3): ExTRI2; PMID 25219359
- VEGFA (vascular endothelial growth factor A): ExTRI2 (1 up, 1 down); PMID 33634984, 29620141
- STAT1 (signal transducer and activator of transcription 1): ExTRI2; PMID 29693039
- FLT1 (fms related receptor tyrosine kinase 1): ExTRI2 (0 up, 2 down); PMID 21300889, 23918400
- GRIN2B (glutamate ionotropic receptor NMDA type subunit 2B): ExTRI2; PMID 31113913
- HIF1A (hypoxia inducible factor 1 subunit alpha): ExTRI2; PMID 30131674
- CDK4 (cyclin dependent kinase 4): ExTRI2 (1 up, 1 down); PMID 30125344

Targets with no sign in the literature, given a positive sign by the database's default rules (20):
- COG1 (component of oligomeric golgi complex 1): ExTRI2; PMID 37488513
- DEDD2 (death effector domain containing 2): ExTRI2; PMID 37488513
- DHX9 (DExH-box helicase 9): ExTRI2; PMID 31147442
- DMAP1 (DNA methyltransferase 1 associated protein 1): IntAct; PMID 24360279
- ELMO1 (engulfment and cell motility 1): ExTRI2; PMID 20844538
- ESR1 (estrogen receptor 1): ExTRI2; PMID 31147442
- FECH (ferrochelatase): ExTRI2; PMID 23787363
- FOXQ1 (forkhead box Q1): ExTRI2; PMID 35036054
- GLS (glutaminase): ExTRI2; PMID 37425900
- HAVCR1 (hepatitis A virus cellular receptor 1): ExTRI2; PMID 18414680
- HPSE (heparanase): ExTRI2; PMID 32039444
- HS1BP3 (HCLS1 binding protein 3): IntAct; PMID 24360279
- HSPA4 (heat shock protein family A (Hsp70) member 4): ExTRI2; PMID 31147442
- KAT5 (lysine acetyltransferase 5): IntAct; PMID 24360279
- LIAT1 (ligand of ATE1): ExTRI2; PMID 33443146
- MEPCE (methylphosphate capping enzyme): ExTRI2; PMID 32048991
- MFSD11 (major facilitator superfamily domain containing 11): ExTRI2; PMID 37488513
- MLF2 (myeloid leukemia factor 2): IntAct; PMID 24360279
- NCR3LG1 (natural killer cell cytotoxicity receptor 3 ligand 1): ExTRI2; PMID 33796404
- PAK1 (p21 (RAC1) activated kinase 1): ExTRI2; PMID 29187213
